Text mining of the figure suggests these Homo sapiens genes: IL1B, CCL2, TNF, IFNG

Caption: Schematic depicting the major proinflammatory glial-mediated changes to inhibitory synapses within the spinal dorsal horn that facilitate central sensitization. As mentioned in , prolonged stimulation of astrocytes and microglia can lead to the increased synthesis and release of various proinflammatory cytokines and chemokines. Within inhibitory synapses of the spinal cord dorsal horn, the effects of these mediators ultimately lead to a reduction in inhibitory neurotransmission (‘disinhibition'), which further facilitates central sensitization. For example: (1) IL-1β can mediate a decrease in the astrocytic uptake of glutamate, via a PKC-mediated suppression of glutamate transporter GLT-1. (2) The reduced uptake of glutamate via GLT-1 leads to decreased availability of glutamine for GABA synthesis. (3) IL-1β and IL-6 inhibit presynaptic GABA and glycine currents. (4) Last, IL-1β, PGE2, CCL2, TNFα and IFNγ decrease GABA and glycine receptor activity; in the case of IL-1β, this is thought to be mediated via a PKC-dependent pathway. IFN, interferon; IL, interleukin; PKC, protein kinase C; TNFα, tumor necrosis factor-α.
Paper: Glial contributions to visceral pain: implications for disease etiology and the female predominance of persistent pain. K N Dodds, et al. Transl Psychiatry. 2016 Sep;6(9):e888. PMC5048206, F2
Pathway figure: Schematic depicting the major proinflammatory glial-mediated changes to inhibitory synapses within the spinal dorsal horn that facilitate central sensitization
